Reaction: (5Z,8Z,11Z,14Z)-eicosatetraenoate + Lysophosphatidylcholine (homo sapiens, C16:0) cytosol = Pchol hs 16 0 20 4 + H2O
Not balanced or not checked.
Compounds:
- (5Z,8Z,11Z,14Z)-eicosatetraenoate (MNXM1107770; chebi:32395), C20H31O2, charge -1, SMILES CCCCC/C=C\C/C=C\C/C=C\C/C=C\CCCC(=O)[O-]
- Lysophosphatidylcholine (homo sapiens, C16:0) cytosol (MNXM146409; biggM:lpchol_hs_16_0)
- Pchol hs 16 0 20 4 (MNXM147580; biggM:pchol_hs_16_0_20_4)
- H2O (WATER; mnx:WATER), H2O, charge 0, SMILES [H]O[H]

The same reaction in each source database:
- BiGG: H+ + Arachidonic acid + Lysophosphatidylcholine (homo sapiens, C16:0) cytosol = H2O H2O + Pchol hs 16 0 20 4[c]

Names: PLA2 2 16 0 20 4

Source identifiers: BiGG PLA2_2_16_0_20_4
MetaNetX MNXR102883
